Organism: Bos taurus
Type: enzyme
EC: 2.7.11.1
General function: Involved in ATP binding
Specific function: Casein kinases are operationally defined by their preferential utilization of acidic proteins such as caseins as substrates. It can phosphorylate a large number of proteins. Participates in Wnt signaling (By similarity).

Associated metabolites
ADP

Protein: Casein kinase I isoform gamma-3 (gene CSNK1G3, UniProt P35509, BMDBP01149)